A KEGG ortholog group

This ortholog is fibrinogen-like protein 1.
KEGG ortholog K25536
Symbol: FGL1

[Genes in model organisms]
Homo sapiens (human): FGL1
